GRIK5: pathway-derived functional interactions
Reactome functional interaction network. Organism: Homo sapiens.

GRIK5 acts on [catalysis] RAC1, RHOG, RHOJ, RHOQ.
GRIK5 is functionally linked, without direction, to [same complex, shared input] HTT.
GRIK5 is functionally linked, without direction, to [same complex] GRIK1, GRIK2, GRIK3, GRIN1, GRIN2A, GRIN2B, GRIN2C, GRIN2D, GRIN3A, HAP1.